scutebarbatine A
Homo sapiens, Comparative Toxicogenomics Database, MeSH C000595501

Scutebarbatine A results in increased expression of protein:
- ATF4, CDKN1A, CDKN1B, DDIT3, EIF2AK3 (PMID 33512038)
- H2AX, HSPA5 (PMID 37072049)

Scutebarbatine A results in decreased phosphorylation of protein:
- AKT1, MAPK1, MAPK3 (PMID 37072049)
- CDC25C, CDK1 (PMID 33512038)

Scutebarbatine A results in decreased expression of protein:
- CCNB1, CCND1 (PMID 33512038)
- CCNE1, EGFR (PMID 37072049)
- BCL2 (PMID 24968330)

Scutebarbatine A results in increased cleavage of protein:
- CASP3, CASP9 (PMID 24968330)
- CASP8, PARP1 (PMID 33512038)

Scutebarbatine A results in increased phosphorylation of protein:
- MAPK1, MAPK3 (PMID 33512038)

Interactions in context:
- Acetylcysteine inhibits the reaction [scutebarbatine A results in increased expression of ATF4 protein] (PMID 37072049)
- scutebarbatine A results in decreased expression of and results in decreased phosphorylation of CDK1 protein (PMID 37072049)
- Acetylcysteine inhibits the reaction [scutebarbatine A results in increased expression of DDIT3 protein] (PMID 37072049)
- Acetylcysteine inhibits the reaction [scutebarbatine A results in increased expression of H2AX protein] (PMID 37072049)
- 2-(2-amino-3-methoxyphenyl)-4H-1-benzopyran-4-one promotes the reaction [scutebarbatine A results in increased cleavage of PARP1 protein] (PMID 37072049)
- Acetylcysteine inhibits the reaction [scutebarbatine A results in increased cleavage of PARP1 protein] (PMID 37072049)
- SB 203580 inhibits the reaction [scutebarbatine A results in increased cleavage of PARP1 protein] (PMID 37072049)
- scutebarbatine A results in decreased expression of and results in decreased phosphorylation of RPS6KB1 protein (PMID 37072049)

Effects on cell and tissue processes:
- scutebarbatine A results in increased apoptotic process, in Hepatocytes, Cell Line, Tumor (PMID 33512038)
- scutebarbatine A results in increased apoptotic process, in Hep G2 Cells (PMID 33512038)
- scutebarbatine A results in increased apoptotic process, in A549 Cells (PMID 24968330)
- scutebarbatine A results in increased apoptotic process, in Breast, Cell Line, Tumor (PMID 37072049)
- scutebarbatine A results in increased apoptotic process, in MCF-7 Cells (PMID 37072049)
- scutebarbatine A results in decreased cell growth, in Hep G2 Cells (PMID 33512038)
- scutebarbatine A results in decreased cell growth, in Hepatocytes, Cell Line, Tumor (PMID 33512038)
- scutebarbatine A results in decreased cell growth, in A549 Cells (PMID 24968330)
- scutebarbatine A results in decreased cell population proliferation, in Breast, Cell Line, Tumor (PMID 37072049)
- scutebarbatine A results in decreased cell population proliferation, in MCF-7 Cells (PMID 37072049)
- Acetylcysteine inhibits the reaction [scutebarbatine A results in decreased cellular metabolic process], in Breast, Cell Line, Tumor (PMID 37072049)
- Acetylcysteine inhibits the reaction [scutebarbatine A results in decreased cellular metabolic process], in MCF-7 Cells (PMID 37072049)
- benzyloxycarbonylvalyl-alanyl-aspartyl fluoromethyl ketone inhibits the reaction [scutebarbatine A results in decreased cellular metabolic process], in Hep G2 Cells (PMID 33512038)
- benzyloxycarbonylvalyl-alanyl-aspartyl fluoromethyl ketone inhibits the reaction [scutebarbatine A results in decreased cellular metabolic process], in Hepatocytes, Cell Line, Tumor (PMID 33512038)
- scutebarbatine A results in decreased cellular metabolic process, in Hep G2 Cells (PMID 33512038)
- scutebarbatine A results in decreased cellular metabolic process, in Hepatocytes, Cell Line, Tumor (PMID 33512038)
- scutebarbatine A results in decreased cellular metabolic process, in A549 Cells (PMID 24968330)
- scutebarbatine A results in decreased cellular metabolic process, in Breast, Cell Line, Tumor (PMID 37072049)
- scutebarbatine A results in decreased cellular metabolic process, in MCF-7 Cells (PMID 37072049)
- scutebarbatine A results in decreased DNA catabolic process, endonucleolytic, in MCF-7 Cells (PMID 37072049)
- scutebarbatine A results in increased DNA catabolic process, endonucleolytic, in Breast, Cell Line, Tumor (PMID 37072049)
- [scutebarbatine A affects mitotic cell cycle] which results in increased G0 to G1 transition, in Hep G2 Cells (PMID 33512038)
- [scutebarbatine A affects mitotic cell cycle process] which results in increased G2/M transition of mitotic cell cycle, in Breast, Cell Line, Tumor (PMID 37072049)
- [scutebarbatine A affects mitotic cell cycle process] which results in increased G2/M transition of mitotic cell cycle, in MCF-7 Cells (PMID 37072049)
- [scutebarbatine A affects mitotic cell cycle] which results in increased G2/M transition of mitotic cell cycle, in Hepatocytes, Cell Line, Tumor (PMID 33512038)
- [scutebarbatine A affects mitotic cell cycle] which results in increased G2/M transition of mitotic cell cycle, in Hep G2 Cells (PMID 33512038)
- scutebarbatine A affects mitotic cell cycle, in Hepatocytes, Cell Line, Tumor (PMID 33512038)
- scutebarbatine A affects mitotic cell cycle, in Hep G2 Cells (PMID 33512038)
- scutebarbatine A affects mitotic cell cycle process, in Breast, Cell Line, Tumor (PMID 37072049)
- scutebarbatine A affects mitotic cell cycle process, in MCF-7 Cells (PMID 37072049)
- [scutebarbatine A affects mitotic cell cycle process] which results in decreased mitotic G1 phase, in Breast, Cell Line, Tumor (PMID 37072049)
- [scutebarbatine A affects mitotic cell cycle process] which results in decreased mitotic S phase, in Breast, Cell Line, Tumor (PMID 37072049)
- [scutebarbatine A affects mitotic cell cycle process] which results in decreased mitotic S phase, in MCF-7 Cells (PMID 37072049)
- scutebarbatine A affects reactive oxygen species metabolic process, in Breast, Cell Line, Tumor (PMID 37072049)
- scutebarbatine A affects reactive oxygen species metabolic process, in MCF-7 Cells (PMID 37072049)
- [scutebarbatine A affects reactive oxygen species metabolic process] which results in increased abundance of Reactive Oxygen Species, in Breast, Cell Line, Tumor (PMID 37072049)
- [scutebarbatine A affects reactive oxygen species metabolic process] which results in increased abundance of Reactive Oxygen Species, in MCF-7 Cells (PMID 37072049)
- scutebarbatine A results in increased release of cytochrome c from mitochondria, in A549 Cells, Mitochondria (PMID 24968330)
